# homeobox protein orthopedia
KEGG ortholog K24901
Symbol: OTP

## Functional classification
- KEGG Orthology (KO) > Brite Hierarchies > Protein families: genetic information processing > Transcription factors
- Transcription factors > Eukaryotic type > Helix-turn-helix > Homeo domain Paired-related

## Genes in model organisms
- Homo sapiens (human): OTP
- Mus musculus (house mouse): Otp
- Drosophila melanogaster (fruit fly): otp
- Rattus norvegicus (rat): Otp
- Danio rerio (zebrafish): otpb, otpa

## References
- Simeone A et al. Orthopedia, a novel homeobox-containing gene expressed in the developing CNS of both mouse and Drosophila. Neuron 13:83-101 (1994) PMID:7913821
